EC 1.14.14.17: squalene monooxygenase (BRENDA) (part 1 of 3)
Synonyms: CYP17, cytochrome P450 17alpha hydroxylase/17,20 lyase, Erg1, Erg1 protein, Erg1p, hydroxylase, squalene, oxygenase, squalene mono-, SE, SQE3, SQLE, squalen expoxidase, squalene 2,3-oxidocyclase, squalene epoxidase, squalene epoxidase 1, squalene epoxidase 3, squalene hydroxylase, squalene mono-oxygenase, squalene oxydocyclase, squalene-2,3-epoxidase, squalene-2,3-epoxide cyclase
BRENDA pathways: cholesterol biosynthesis
KEGG pathways: Biosynthesis of secondary metabolites; Sesquiterpenoid and triterpenoid biosynthesis; Steroid biosynthesis
MetaCyc pathways: epoxysqualene biosynthesis

Tai, H.H.; Bloch, K. Squalene epoxidase of rat liver (1972), J. Biol. Chem., 247, 3767-3773.
Organisms: Rattus norvegicus
Substrates and products: 1,1-bisnorsqualene + NADPH + O2 -> 1,1-bisnor-squalene-2,3-epoxide + NADP+ + H2O; 10,11-dihydrosqualene + NADPH + O2 -> 10,11-dihydro-squalene-2,3-epoxide + NADP+ + H2O
Activators (+): squalene epoxidation system requires a supernatant protein and a phospholipid: requirement for the heat-stable factor can be fully met by phosphatidylserine, phosphatidylglycerol or phosphatidylinositol and partially by other phospholipids, the heat-labile factor required is a protein with 44000 Da
Localisation: microsome
Source tissue: liver

Van Tamelen, E.E.; Heys, J.R. Enzymic epoxidation of squalene variants (1975), J. Am. Chem. Soc., 97, 1252-1253.
Organisms: Rattus norvegicus
Substrates and products: 1-methylsqualene + NADPH + O2 -> 1-methyl-squalene-2,3-epoxide + NADP+ + H2O; 1-norsqualene + NADPH + O2 -> 1-norsqualene-2,3-epoxide + NADP+ + H2O; 10,11,14,15-tetrahydrosqualene + NADPH + O2 -> 10,11,14,15-tetrahydro-squalene-2,3-epoxide + NADP+ + H2O; 2,3-dihydrosqualene + NADPH + O2 -> ?; 6,7,18,19-tetrahydrosqualene + NADPH + O2 -> 6,7,18,19-tetrahydro-(S)-squalene-2,3-epoxide
Source tissue: liver

Ferguson, J.B.; Bloch, K. Purification and properties of a soluble protein activator of rat liver squalene epoxidase (1977), J. Biol. Chem., 252, 5381-5385.
Organisms: Rattus norvegicus
Activators (+): purification of a soluble 47000 Da activator of liver squalene epoxidase

Ono, T.; Bloch, K. Solubilization and partial characterization of rat liver squalene epoxidase (1975), J. Biol. Chem., 250, 1571-1579.
Organisms: Rattus norvegicus
Substrates and products: squalene + NAD(P)H + O2 -> (S)-squalene-2,3-epoxide + NADP+ + H2O
Cofactors: FAD (required for activity)
Activators (+): 2 cytoplasmic components can be replaced by Triton X-100
Localisation: microsome
Source tissue: liver
Purification: solubilization

Ono, T.; Takahashi, K.; Odani, S.; Konno, H.; Imai, Y. Purification of squalene epoxidase from rat liver microsomes (1980), Biochem. Biophys. Res. Commun., 96, 522-528.
Organisms: Rattus norvegicus
Cofactors: FAD (flavoprotein); FAD (required for activity)
Activators (+): reconstitution of squalene epoxidase activity by addition of: NADPH-cytochrome P-450 reductase, EC 1.6.2.4, FAD and Triton X-100
Specific activity: 0.00278 µmol/min/mg
Localisation: microsome
Source tissue: liver
Subunits: x * 47000, SDS-PAGE
Molecular weight: 47000 Da (x * 47000, SDS-PAGE)
pH optimum: 7.5 (assay at)
Purification: DEAE-cellulose, alumina gel, hydroxylapatite, CM-Sephadex C-50, Blue Sepharose 4B
Renaturation: reconstitution of purified enzyme with the addition of NADPH-cytochrome P450 reductase, FAD and Triton X-100

Astruc, M.; Tabacik, C.; Descomps, B.; Crastes de Paulet, A. Squalene epoxidase and oxidosqualene lanosterol-cyclase activities in cholesterogenic and non-cholesterogenic tissues (1977), Biochim. Biophys. Acta, 487, 204-211.
Organisms: Rattus norvegicus
Natural substrates and products: squalene + electron donor + O2 -> (S)-squalene-2,3-epoxide + oxidized electron donor + H2O (may be rate-limiting step in cholesterol biosynthesis in non-cholesterogenic tissues)
Substrates and products: squalene + NAD(P)H + O2 -> (S)-squalene-2,3-epoxide + NADP+ + H2O
Localisation: microsome
Source tissue: liver; very low activity in non-cholesterogenic tissues: brain, muscle, lung, placenta, kidney

Jordan, D.B. Squalene oxidase: the elusive flavoenzyme of sterol biosynthesis (1991), Flavins and Flavoproteins (Proc. Int. Symp. , 10th, Meeting Date 1990, Curti, B. , Ronchi S. , Zanetti, G. , eds. ) de Gruyter, Berlin, New York, , 865-868.
Organisms: Rattus norvegicus
Natural substrates and products: squalene + electron donor + O2 -> (S)-squalene-2,3-epoxide + oxidized electron donor + H2O (first oxygenase and last nonsterol reaction of sterol biosynthesis)
Substrates and products: (3S)-2,3-epoxy-2,3-dihydrosqualene + 1-carba-1-deaza-FAD + H2O <=> squalene + 1-carba-1-deaza-FADH2 + O2; (3S)-2,3-epoxy-2,3-dihydrosqualene + FAD + H2O <=> squalene + FADH2 + O2; squalene + NAD(P)H + O2 -> (S)-squalene-2,3-epoxide + NADP+ + H2O
Cofactors: 1-Carba-1-deazaFAD (can replace FAD as cofactor); FAD (flavoprotein); 5-carba-5-deazaFAD cannot replace FAD as cofactor
KM: 0.00043 mM for FAD; 0.00085 mM for 1-carba-1-deaza-FAD
Source tissue: liver
Purification: partial

Ono, T.; Nakazono, K.; Kosaka, H. Purification and partial characterization of squalene epoxidase from rat liver microsomes (1982), Biochim. Biophys. Acta, 709, 84-90.
Organisms: Rattus norvegicus
Substrates and products: (3S)-2,3-epoxy-2,3-dihydrosqualene + FAD + H2O <=> squalene + FADH2 + O2; squalene + NAD(P)H + O2 -> (S)-squalene-2,3-epoxide + NADP+ + H2O
Activators (+): enzyme is not a cytochrome P-450 enzyme; reconstitution of squalene epoxidase activity by addition of: NADPH-cytochrome P-450 reductase, EC 1.6.2.4, FAD and Triton X-100
KM: 0.005 mM for FAD; 0.013 mM for squalene
kcat: 0.0055 s-1 for squalene
Specific activity: 0.00619 µmol/min/mg
Localisation: microsome
Source tissue: liver
Subunits: monomer (1 * 51000, most of the enzyme behaves as a monomer, SDS-PAGE)
Molecular weight: 45000 Da (sucrose density gradient centrifugation); 51000 Da (1 * 51000, most of the enzyme behaves as a monomer, SDS-PAGE)
Stability: freezing and thawing once, 20% loss of activity
Storage: -70°C, 20 mM Tris-HCl buffer, pH 7.4, 0.5% Triton X-100, several weeks
Renaturation: reconstitution of purified enzyme with the addition of NADPH-cytochrome P450 reductase, FAD and Triton X-100

Ono, T.; Imai, Y. Squalene epoxidase from rat liver microsomes (1985), Methods Enzymol., 110, 375-380.
Organisms: Rattus norvegicus
Substrates and products: (3S)-2,3-epoxy-2,3-dihydrosqualene + FAD + H2O <=> squalene + FADH2 + O2; squalene + NAD(P)H + O2 -> (S)-squalene-2,3-epoxide + NADP+ + H2O
Cofactors: FAD
KM: 0.005 mM for FAD; 0.013 mM for squalene
kcat: 0.0055 s-1 for squalene
Specific activity: 0.00619 µmol/min/mg
Localisation: membrane; microsome
Source tissue: liver
Subunits: monomer; enzyme system consists of squalene epoxidase which is distinct from hemoproteins such as cytochrome P-450 isozymes, and a flavoprotein identical with NADPH-cytochrome P-450 reductase
Storage: -70°C, 50 mM Tris-HCl buffer, pH 7.4, 0.5% Triton X-100, several weeks

M'Baya, B.; Karst, F. In vitro assay of squalene epoxidase of Saccharomyces cerevisiae (1987), Biochem. Biophys. Res. Commun., 147, 556-564.
Organisms: Saccharomyces cerevisiae
Protein: enzyme is depressed in anaerobically grown cells
Substrates and products: squalene + NAD(P)H + O2 -> (S)-squalene-2,3-epoxide + NADP+ + H2O (NADPH is preferred)
Inhibitors (-): H2O2 (inhibition above 2 mM)
KM: 0.0043 mM for O2
Specific activity: 0.0001 µmol/min/mg (activity in cell-free extract)
Temperature optimum: 30-37 °C (activity in crude extract)
Storage: -25°C, overnight, 2fold decrease of activity in crude extracts

Ryder, N.S.; Dupont, M.C. Inhibition of squalene epoxidase by allylamine antimycotic compounds. A comparative study of the fungal and mammalian enzymes (1985), Biochem. J., 230, 765-770.
Organisms: Candida albicans, Candida parapsilosis, Rattus norvegicus
Substrates and products: squalene + NAD(P)H + O2 -> (S)-squalene-2,3-epoxide + NADP+ + H2O (NADPH is preferred) [Rattus norvegicus]; squalene + NAD(P)H + O2 -> (S)-squalene-2,3-epoxide + NADP+ + H2O (NADH is preferred) [Candida albicans, Candida parapsilosis]
Cofactors: FAD (required for activity) [Rattus norvegicus, Candida albicans, Candida parapsilosis]
Inhibitors (-): (E)-N-(6,6-dimethylhept-2-en-4-ynyl)-N-methyl-1-naphthalenemethaneamine hydrochloride (i.e. compound SF 86-327, non-competitive inhibition) [Candida albicans, Candida parapsilosis, Rattus norvegicus]; (E)-N-methyl-N-(3-phenylprop-2-enyl)-1-naphthalenemethaneamine (i.e. naftifine, non-competitive inhibition) [Candida albicans, Candida parapsilosis, Rattus norvegicus]
Ki: 0.00003 mM for (E)-N-(6,6-dimethylhept-2-en-4-ynyl)-N-methyl-1-naphthalenemethaneamine hydrochloride [Candida albicans]; 0.00004 mM for (E)-N-(6,6-dimethylhept-2-en-4-ynyl)-N-methyl-1-naphthalenemethaneamine hydrochloride [Candida parapsilosis]; 0.00034 mM for (E)-N-methyl-N-(3-phenylprop-2-enyl)-1-naphthalenemethaneamine [Candida parapsilosis]; 0.0011 mM for (E)-N-methyl-N-(3-phenylprop-2-enyl)-1-naphthalenemethaneamine [Candida albicans]; 0.077 mM for (E)-N-(6,6-dimethylhept-2-en-4-ynyl)-N-methyl-1-naphthalenemethaneamine hydrochloride [Rattus norvegicus]; 1.44 mM for (E)-N-methyl-N-(3-phenylprop-2-enyl)-1-naphthalenemethaneamine [Rattus norvegicus]
KM: 0.011 mM for squalene [Rattus norvegicus]; 0.016 mM for squalene [Candida parapsilosis]; 0.05 mM for squalene [Candida albicans]
Source tissue: liver [Rattus norvegicus]

Ryder, N.S.; Dupont, M.C. Properties of a particulate squalene epoxidase from Candida albicans (1984), Biochim. Biophys. Acta, 794, 466-471.
Organisms: Candida albicans
Substrates and products: squalene + NAD(P)H + O2 -> (S)-squalene-2,3-epoxide + NADP+ + H2O
Cofactors: FAD (required for activity); FMN cannot replace FAD as cofactor
Activators (+): 2-heptyl-4-hydroxyquinoline N-oxide (0.1 mM, 236% stimulation)
Inhibitors (-): 4-hydroxymercuribenzoate (1 mM, 35% inhibition); antimycin A (0.1 mM, 44% inhibition); bovine serum albumin; chloromercuriphenylsulfonate (1 mM, 35% inhibition); Cu2+ (5 mM, 99% inhibition); deoxycholate; N-ethylmaleimide (1 mM, 35% inhibition); rotenone (0.1 mM, 67% inhibition); Triton X-100
KM: 0.05 mM for squalene
Localisation: microsome
Storage: -20°C, 5 d, 75% loss of activity; stable for several months in liquid nitrogen

Lin, L.F.H. Roles of phospholipid and detergent in soluble protein activation of squalene epoxidase (1980), Biochemistry, 19, 5135-5140.
Organisms: Rattus norvegicus
Activators (+): soluble protein factor from hog liver stimulates activity
Localisation: microsome
Source tissue: liver

Satoh, T.; Horie, M.; Watanabe, H.; Tsuchiya, Y.; Kamei, T. Enzymic properties of squalene epoxidase from Saccharomyces cerevisiae (1993), Biol. Pharm. Bull., 16, 349-352.
Organisms: Saccharomyces cerevisiae
Substrates and products: squalene + NAD(P)H + O2 -> (S)-squalene-2,3-epoxide + NADP+ + H2O (specific for NADPH)
Cofactors: FAD is not essential for activity, 76.2% activity in the absence of FAD
Inhibitors (-): NB-598 (0.045 mM, 50% inhibition, partial non-competitive); terbinafine (0.18 mM, 50% inhibition, non-competitive); Triton X-100 (0.02%, 50% inhibition)
Ki: 0.000075 mM for terbinafine; 0.0087 mM for NB-598
KM: 0.0135 mM for squalene
Specific activity: 0.0000321 µmol/min/mg (activity in microsomal fraction)
Localisation: microsome
pH optimum: 7.5

Nagumo, A.; Kamei, T.; Sakakibara, J.; Ono, T. Purification and characterization of recombinant squalene epoxidase (1995), J. Lipid Res., 36, 1489-1497.
Organisms: Rattus norvegicus
Substrates and products: 2,3-oxidosqualene + NADPH + O2 -> 2,3,22,23-dioxidosqualene + NADP+ + H2O (N-terminal truncated recombinant enzyme); squalene + NAD(P)H + O2 -> (S)-squalene-2,3-epoxide + NADP+ + H2O
Cofactors: FAD (required for activity); neither FMN nor riboflavin can replace FAD
Activators (+): 105000 g supernatant, 8.5fold activation of microsomal enzyme, 3fold activation of N-terminal truncated recombinant enzyme; NADPH cytochrome c reductase (required for activity of N-terminal truncated recombinant enzyme in a concentration-dependent manner); Triton X-100 (0.1%, 36fold activation of microsomal enzyme, 0.05%, 34fold activation of N-terminal truncated recombinant enzyme)
Inhibitors (-): NB-598 (0.0000032 mM, 50% inhibition of microsomal enzyme, 0.0000019 mM, 50% inhibition of N-terminal truncated recombinant enzyme)
Ki: 0.00000041 mM for NB-598 (N-terminal truncated recombinant enzyme)
KM: 0.0036 mM for squalene (N-terminal truncated recombinant enzyme)
Specific activity: 0.17 µmol/min/mg (N-terminal truncated recombinant enzyme)
pH optimum: 7.5-8.5 (microsomal and N-terminal truncated recombinant enzyme)
Cloning: expression of cDNA in Escherichia coli
Purification: recombinant enzyme, Ni-NTA-agarose, Blue Sepharose CL-6B

Favre, B.; Ryder, N.S. Characterization of squalene epoxidase activity from the dermatophyte Trichophyton rubrum and its inhibition by terbinafine and other antimycotic agents (1996), Antimicrob. Agents Chemother., 40, 443-447.
Organisms: Trichophyton rubrum
Substrates and products: squalene + NAD(P)H + O2 -> (S)-squalene-2,3-epoxide + NADP+ + H2O (NADPH is slightly preferred)
Cofactors: FAD stimulates activity but is not essential
Activators (+): Mega-9 (0.3%, 44% activation); octyl beta-D-glucopyranoside (0.3%, 42% activation)
Inhibitors (-): amorolfine (0.03 mM, 50% inhibition); Mega-8 (0.3%, 19% inhibition); strong inhibition by allylamines; SDZ 87-469 (0.000020 mM, 50% inhibition); terbinafine (0.0000158 mM, 50% inhibition, non-competitive vs. squalene); tolciclate (0.000028 mM, 50% inhibition); tolnaftate (0.0000515 mM, 50% inhibition); Triton X-100 (0.3%, 71% inhibition)
KM: 0.0133 mM for squalene
Specific activity: 0.000012 µmol/min/mg (activity in microsomes)
Localisation: microsome

Laden, B.P.; Tang, Y.; Porter, T.D. Cloning, heterologous expression, and enzymological characterization of human squalene monooxygenase (2000), Arch. Biochem. Biophys., 374, 381-388.
Organisms: Homo sapiens
Substrates and products: (3S)-2,3-epoxy-2,3-dihydrosqualene + FAD + H2O <=> squalene + FADH2 + O2; squalene + O2 + AH2 -> 2,3 oxidosqualene + A + H2O; squalene + reduced NADPH-cytochrome P450 reductase + O2 <=> (3S)-2,3-epoxy-2,3-dihydrosqualene + oxidized NADPH-cytochrome P450 reductase + H2O
Cofactors: FAD (FAD is loosely bound); electron transfer partner NADPH-cytochrome P450 reductase
Inhibitors (-): Selenite (recombinant enzyme); selenium dioxide (recombinant enzyme); tellurite (17 mM, 50% non-competitive inhibition of the recombinant enzyme); tellurium dioxide (37 mM, 50% inhibition of the recombinant enzyme)
KM: 0.000014 mM for reduced NADPH-cytochrome P450 reductase (recombinant enzyme, Km for electron transfer partner NADPH-cytochrone P 450 reductase); 0.3 mM for FAD (recombinant enzyme); 7.7 mM for squalene (recombinant enzyme)
kcat: 0.0183 s-1 for squalene
Source tissue: liver
Cloning: expression of cDNA in Escherichia coli
Purification: recombinant enzyme

Abe, I.; Kashiwagi, Y.; Noguchi, H. Inhibition of vertebrate squalene epoxidase by isoprenyl gallates and phenylalkyl gallates (2000), Bioorg. Med. Chem. Lett., 10, 2525-2528.
Organisms: Rattus norvegicus
Inhibitors (-): epicatechin-3-O-gallate (0.0013 mM, 50% inhibition); epigallocatechin-3-O-gallate (0.00069 mM, 50% inhibition); farnesyl gallate (0.0015 mM, 50% inhibition); gallocatechin-3-O-gallate (0.00067 mM, 50% inhibition); geranyl gallate (0.0125 mM, 50% inhibition); geranylgeranyl gallate (0.0045 mM, 50% inhibition); n-dodecyl gallate (0.000061 mM, 50% inhibition); phenylbutyl gallate (0.0613 mM, 50% inhibition); phenyldecyl gallate (0.0153 mM, 50% inhibition); phenylhexyl gallate (0.0119 mM, 50% inhibition); phenyloctyl gallate (0.0125 mM, 50% inhibition); theasinensin A (0.00013 mM, 50% inhibition); trisnorsqualene gallate (0.0051 mM, 50% inhibition)

Abe, I.; Seki, T.; Umehara, K.; Miyase, T.; Noguchi, H.; Sakakibara, J.; Ono, T. Green tea polyphenols: novel and potent inhibitors of squalene epoxidase (2000), Biochem. Biophys. Res. Commun., 268, 767-771.
Organisms: Rattus norvegicus, Sus scrofa
Reaction and mechanism: squalene + [reduced NADPH-hemoprotein reductase] + O2 = (3S)-2,3-epoxy-2,3-dihydrosqualene + [oxidized NADPH-hemoprotein reductase] + H2O (proposed mechanism) [Rattus norvegicus]
Substrates and products: squalene + electron donor + O2 -> (S)-squalene-2,3-epoxide + oxidized electron donor + H2O [Rattus norvegicus]
Inhibitors (-): (-)-epicatechin-3-O-gallate (50% inhibition at 0.0013 mM) [Rattus norvegicus]; (-)-epigallocatechin-3-O-gallate (50% inhibition at 0.00069 mM, noncompetitive) [Rattus norvegicus]; (-)-gallocatechin-3-O-gallate (50% inhibition at 0.00067 mM) [Rattus norvegicus]; epigallocatechin-3-O-gallate [Rattus norvegicus]; cholesterol lowering effect of green tea gallocatechins may be attributed to their potent squalene oxidase inhibition; not inhibitory: flavan-3-ols with galloyl group at C-3 [Rattus norvegicus]; theasinensin A (50% inhibition at 0.00013 mM) [Rattus norvegicus]; trisnorsqualene alcohol (0.004 mM, 50% inhibition) [Sus scrofa]; trisnorsqualene cyclopropylamine (0.002 mM, 50% inhibition) [Sus scrofa]; trisnorsqualene difluoromethylidene (0.0054 mM, 50% inhibition) [Rattus norvegicus]
Ki: 0.00074 mM for epigallocatechin-3-O-gallate (non-competitive, non-time dependent inhibition) [Rattus norvegicus]; 0.00074 mM for (-)-epigallocatechin-3-O-gallate (37°C, pH 7.4) [Rattus norvegicus]
KM: 0.0036 mM for squalene [Rattus norvegicus]; 0.0038 mM for squalene (37°C, pH 7.4) [Rattus norvegicus]
kcat: 0.0683 s-1 for squalene (N-terminal trucated recombinant enzyme) [Rattus norvegicus]
Application: medicine (cholesterol lowering effect of green tea may be attributed to the enzyme inhibitory activities of its gallocatechins) [Rattus norvegicus]

Abe, I.; Seki, T.; Noguchi, H.; Kashiwada, Y. Galloyl esters from rhubarb are potent inhibitors of squalene epoxidase, a key enzyme in cholesterol biosynthesis (2000), Planta Med., 66, 753-756.
Organisms: Rattus norvegicus
Inhibitors (-): 1,2,6-Tri-O-galloyl-beta-D-glucose (0.00063 mM, 50% inhibition); 1,6-di-O-galloyl-2-O-cinnamoyl-beta-D-glucose (0.00058 mM, 50% inhibition); cholesterol lowering effect of rhubarb, Rhei Rhizoma, Rheum palmatum L. and polygnaceae, galloyl glucoses and galloyl proanthocyanidins may be attributed to their potent squalene oxidase inhibition; procyanidin B-2 3,3'-di-O-gallate (0.00054 mM, 50% inhibition); procyanidin B-5 3,3'-di-O-gallate (0.00055 mM, 50% inhibition)

Sawada, M.; Matsuo, M.; Hagihara, H.; Tenda, N.; Nagayoshi, A.; Okumura, H.; Washizuka, K.; Seki, J.; Goto, T. Effect of FR194738, a potent inhibitor of squalene epoxidase, on cholesterol metabolism in HepG2 cells (2001), Eur. J. Pharmacol., 431, 11-16.
Organisms: Homo sapiens
Protein: HepG2 cells
Inhibitors (-): (E)-N-ethyl-N-(6,6-dimethyl-2-hepten-4-ynyl)-3-[2-methyl-2-(3-thienylmethoxy)propyloxy]benzylamine hydrochloride (trivial name FR194738, 0.0000098 mM, 50% inhibition of enzyme activity in HepG2 cell homogenate)

Laden, B.P.; Porter, T.D. Inhibition of human squalene monooxygenase by tellurium compounds: evidence of interaction with vicinal sulfhydryls (2001), J. Lipid Res., 42, 235-240.
Organisms: Homo sapiens
Inhibitors (-): dimethyltelluride (approx. 0.0001 mM, 50% inhibition of recombinant enzyme, 0.1 mM, complete inhibition, preincubation with 1 mM glutathione maintains 50% of initial activity); dimethyltellurium dichloride (approx. 0.0001 mM, 50% inhibition of recombinant enzyme, 0.1 mM, complete inhibition, preincubation with 1 mM glutathione maintains 50% of initial activity); Phenylarsine oxide (recombinant enzyme, glutathione and 2,3-dimercaptopropanol protect almost completely); tellurite (0.01 mM, 50% inhibition of recombinant enzyme, 10 mM, 95% inhibition, glutathione and 2,3-dimercaptopropanol protect almost completely)
Purification: recombinant enzyme

Gupta, N.; Porter, T.D. Inhibition of human squalene monooxygenase by selenium compounds (2002), J. Biochem. Mol. Toxicol., 16, 18-23.
Organisms: Homo sapiens
Inhibitors (-): methylselenol (0.095 mM, 50% inhibition of recombinant enzyme, 1 mM, complete inhibition); Selenite (0.037 mM, 50% inhibition of recombinant enzyme, 2,3-dimercaptopropanol and dithiothreitol increase inhibition)

Wentzinger, L.F.; Bach, T.J.; Hartmann, M.A. Inhibition of squalene synthase and squalene epoxidase in tobacco cells triggers an up-regulation of 3-hydroxy-3-methylglutaryl coenzyme A reductase (2002), Plant Physiol., 130, 334-346.
Organisms: Nicotiana tabacum
Inhibitors (-): terbinafine
Source tissue: cell suspension

Osborne, C.S.; Leitner, I.; Favre, B.; Ryder, N.S. Amino acid substitution in Trichophyton rubrum squalene epoxidase associated with resistance to terbinafine (2005), Antimicrob. Agents Chemother., 49, 2840-2844.
Organisms: Candida albicans, Trichophyton rubrum
Protein: dermatophyte, 6 sequential isolates from 1 patient, resistant to terbinafine [Trichophyton rubrum]
Inhibitors (-): terbinafine (sensitive strains, residue Leu398 is responsible for the inhibitory effect, mutant L398F is insensitive) [Candida albicans]; terbinafine (sensitive strains, residue Leu393 is responsible for the inhibitory effect) [Trichophyton rubrum]
Localisation: microsome [Trichophyton rubrum]
Variants: L393F (terbinafine-resistant strains/patient isolates all contain this missense point mutation responsible for the resistance to the drug) [Trichophyton rubrum]; L398F (site-directed mutagenesis, introduction of the mutation equivalent to L393F found in terbinafine-resistant Trichophyton rubrum strains, mutation renders Saccharomyces cerevisiae strain INVSc1 expressing the recombinant Candida albicans enzyme insensitive to terbafine) [Candida albicans]
Cloning: DNA and amino acid sequence determination and analysis of terbinafine-resistant strains/patient isolates [Trichophyton rubrum]; expression of mutant L398F in Saccharomyces cerevisiae strain INVSc1 [Candida albicans]
Names used: SE [Candida albicans, Trichophyton rubrum]; squalene epoxidase [Candida albicans, Trichophyton rubrum]

Lee, H.K.; Zheng, Y.F.; Xiao, X.Y.; Bai, M.; Sakakibara, J.; Ono, T.; Prestwich, G.D. Photoaffinity labeling identifies the substrate-binding site of mammalian squalene epoxidase (2004), Biochem. Biophys. Res. Commun., 315, 1-9.
Organisms: Rattus norvegicus
Reaction and mechanism: squalene + [reduced NADPH-hemoprotein reductase] + O2 = (3S)-2,3-epoxy-2,3-dihydrosqualene + [oxidized NADPH-hemoprotein reductase] + H2O (active site involves the key residues K399, R400, and D407)
Substrates and products: location of the substrate-binding site by binding studies using the photolabeling inhibitor trisnorsqualene alcohol diazoester, key residues are K399, R400, and D407; squalene + reduced acceptor + O2 -> (S)-squalene-2,3-epoxide + acceptor + H2O
Inhibitors (-): 26-hydroxysqualene (competitive); NB-598 (squalenoid noncompetitive allylamine inhibitor); trisnorsqualene alcohol (squalenoid noncompetitive inhibitor, mechanism-based inactivator); trisnorsqualene alcohol diazoester (i.e. TNSA-Dza, competitive, able to photocovalently modify the native protein); trisnorsqualene cyclopropylamine (squalenoid noncompetitive inhibitor, mechanism-based inactivator); trisnorsqualene hydroxylamine (mechanism-based inactivator)
Ki: inhibition kinetics; 0.0184 mM for trisnorsqualene alcohol diazoester (recombinant truncated enzyme mutant, pH 7.4, 37°C)
Variants: D407F (site-directed mutagenesis, mutant shows 8% of wild-type activity); K399F (site-directed mutagenesis, mutant shows 28% of wild-type activity); K399F/R400F/D407F (site-directed mutagenesis, triple mutant shows 10% of wild-type activity); K399P/R400P/D407P (site-directed mutagenesis, triple mutant shows 10% of wild-type activity); K399W/R400W/D407W (site-directed mutagenesis, inactive mutant); construction of a truncated enzyme mutant; R400F (site-directed mutagenesis, mutant shows 24% of wild-type activity)
Subunits: dimer (2 * 50000, recombinant truncated mutant enzyme, SDS-PAGE)
Molecular weight: 50000 Da (2 * 50000, recombinant truncated mutant enzyme, SDS-PAGE); 100000 Da (recombinant truncated mutant enzyme)
pH optimum: 7.4 (assay at)
Temperature optimum: 37 °C (assay at)
Cloning: expression of His-tagged wild-type and mutant enzymes in Escherichia coli strain BL21(DE3)
Purification: recombinant His-tagged wild-type and mutant enzymes from Escherichia coli strain BL21(DE3) by nickel affinity chromatography
Names used: SE; squalene epoxidase

Pasrija, R.; Krishnamurthy, S.; Prasad, T.; Ernst, J.F.; Prasad, R. Squalene epoxidase encoded by ERG1 affects morphogenesis and drug susceptibilities of Candida albicans (2005), J. Antimicrob. Chemother., 55, 905-913.
Organisms: Candida albicans
Protein: gene ERG1
Natural substrates and products: the enzyme affects morphogenesis and drug susceptibilities; squalene + reduced acceptor + O2 -> (S)-squalene-2,3-epoxide + acceptor + H2O (epoxidation of squalene is the first step in cholesterol biosynthesis)
Substrates and products: squalene + reduced acceptor + O2 -> (S)-squalene-2,3-epoxide + acceptor + H2O
Inhibitors (-): enzyme provides resistance to the drugs fluconazole, cycloheximide, ketoconazole, amphotericin B, nystatin, and terbafine, the repressable heterozygous ERG1 mutant strain is hypersensitive to the drugs under repressing conditions and increased sensitive, compared to the wild-type, under non-repressing conditions
Variants: construction of a disruption mutant of both gene ERG1 alleles, which is lethal, and of a heterozygous ERG1 disruptant mutant by disruption of one ERG1 allele, while the second is controlled by the regulable promotor MET3p repressable by methionine and cysteine, the heterozyygous mutant strain does not produce ergosterol, conditional mutant shows reduced passive diffusion of drug into the cells, hyphal morphogenesis is affected in the mutant, overview
Subunits: x * 55300, Erg1 protein, SDS-PAGE
Molecular weight: 55300 Da (x * 55300, Erg1 protein, SDS-PAGE)
Cloning: gene ERG1, subcloning in Escherichi acoli strain DH5alpha
Names used: squalene epoxidase

Liu, Y.; Yao, Z.X.; Papadopoulos, V. Cytochrome P450 17alpha hydroxylase/17,20 lyase (CYP17) function in cholesterol biosynthesis: identification of squalene monooxygenase (epoxidase) activity associated with CYP17 in Leydig cells (2005), Mol. Endocrinol., 19, 1918-1931.
Organisms: Mus musculus
Reaction and mechanism: squalene + [reduced NADPH-hemoprotein reductase] + O2 = (3S)-2,3-epoxy-2,3-dihydrosqualene + [oxidized NADPH-hemoprotein reductase] + H2O (cytochrome P450 17alpha hydroxylase/17,20 lyase CYP17 also catalyzes the reaction of squalene epoxidase)
Natural substrates and products: the enzyme activity is associated with cytochrome P450 17alpha hydroxylase/17,20 lyase CYP17 in cholesterol biosynthesis in Leydig cells; squalene + reduced acceptor + O2 -> (S)-squalene-2,3-epoxide + acceptor + H2O (epoxidation of squalene is the first step in cholesterol biosynthesis)
Substrates and products: squalene + reduced acceptor + O2 -> (S)-squalene-2,3-epoxide + acceptor + H2O
Inhibitors (-): inhibitor SU10603 inhibits the cytochrome P450 17alpha hydroxylase/17,20 lyase activity of CYP17 but not the squalene epoxidase activity
Localisation: microsome
Source tissue: Leydig cell (tumor cell defective in cytochrome P450 17alpha hydroxylase/17,20 lyase activity)
Variants: knockout of cytochrome P450 17alpha hydroxylase/17,20 lyase CYP17 shows dramatically reduced de novo synthesis of steroids, e.g. progesterone, which can partially be rescued by transfection of CYP17, the latter cells can synthesize progesterone if supplemented with precusors squalene epoxide, lanosterol, zymosterol, and desmosterol, but not squalene
Subunits: x * 48000-50000 + x * 28000-30000, recombinant His-tagged cytochrome P450 17alpha hydroxylase/17,20 lyase CYP17, SDS-PAGE
Cloning: expression of His-tagged cytochrome P450 17alpha hydroxylase/17,20 lyase CYP17 in Escherichia coli
Names used: CYP17; cytochrome P450 17alpha hydroxylase/17,20 lyase; squalene epoxidase

Musso, D.L.; Clarke, M.J.; Kelley, J.L.; Boswell, G.E.; Chen, G. Novel 3-phenylprop-2-ynylamines as inhibitors of mammalian squalene epoxidase (2003), Org. Biomol. Chem., 1, 498-506.
Organisms: Rattus norvegicus
Natural substrates and products: squalene + reduced acceptor + O2 -> (S)-squalene-2,3-epoxide + acceptor + H2O (epoxidation of squalene is the first step in cholesterol biosynthesis)
Substrates and products: squalene + reduced acceptor + O2 -> (S)-squalene-2,3-epoxide + acceptor + H2O
Cofactors: FAD; NADPH
Inhibitors (-): (2R,3R)-2,3-dimethyl-1-(3-phenylprop-2-ynyl)piperidine hydrochloride; (2R,3S)-2,3-dimethyl-1-(3-phenylprop-2-ynyl)piperidine hydrochloride; (2R,5R)-2,5-dimethyl-1-(3-phenylprop-2-ynyl)piperidine hydrochloride; (2R,5S)-2,5-dimethyl-1-(3-phenylprop-2-ynyl)piperidine hydrochloride; (2R,6R)-2,6-dimethyl-4-(3-phenylprop-2-ynyl)morpholine hydrochloride; (3R,5R)-3,5-dimethyl-1-(3-phenylprop-2-ynyl)piperidine hydrochloride; (3R,5S)-3,5-dimethyl-1-(3-phenylprop-2-ynyl)piperidine hydrochloride; 1-[3-(2,3-dichlorophenyl)-prop-2-ynyl]-3-methylpiperidine hydrochloride; 1-[3-(2,4-dichlorophenyl)-prop-2-ynyl]-3-methylpiperidine hydrochloride; 1-[3-(2,5-dichlorophenyl)-prop-2-ynyl]-3-methylpiperidine hydrochloride; 1-[3-(2,6-dichlorophenyl)-prop-2-ynyl]-3-methylpiperidine hydrochloride; 1-[3-(2-chlorophenyl)-prop-2-ynyl]-3-methylpiperidine hydrochloride; 1-[3-(3,4-dichlorophenyl)-prop-2-ynyl]-3-methylpiperidine hydrochloride; 1-[3-(3,4-dichlorophenyl)prop-2-ynyl]-3-ethylpiperidine hydrochloride; 1-[3-(3,5-dichlorophenyl)-prop-2-ynyl]-3-methylpiperidine hydrochloride (strong, selective inhibition); 1-[3-(3,5-dichlorophenyl)prop-2-ynyl]pyrrolidine hydrochloride; 1-[3-(3,5-difluorophenyl)-prop-2-ynyl]-3-methylpiperidine hydrochloride; 1-[3-(3-chloro-5-methoxyphenyl)-prop-2-ynyl]-3-methylpiperidine hydrochloride; 1-[3-(3-chlorophenyl)-prop-2-ynyl]-3-methylpiperidine hydrochloride; 1-[3-(3-cyanophenyl)-prop-2-ynyl]-3-methylpiperidine hydrochloride; 1-[3-(3-methoxyphenyl)-prop-2-ynyl]-3-methylpiperidine hydrochloride; 1-[3-(3-methylphenyl)-prop-2-ynyl]-3-methylpiperidine hydrochloride; 1-[3-(4-chloro-3-trifluoromethylphenyl)-prop-2-ynyl]-3-methylpiperidine hydrochloride; 1-[3-(4-chlorophenyl)-prop-2-ynyl]-3-methylpiperidine hydrochloride; 1-[3-(4-cyanophenyl)-prop-2-ynyl]-3-methylpiperidine hydrochloride; 1-[3-(4-fluorophenyl)-prop-2-ynyl]-3-methylpiperidine hydrochloride; 1-[3-(4-methylphenyl)-prop-2-ynyl]-3-methylpiperidine hydrochloride; 1-[3-(4-trifluoromethylphenyl)-prop-2-ynyl]-3-methylpiperidine hydrochloride; 2-ethyl-1-(3-phenylprop-2-ynyl)piperidine hydrochloride; 2-methyl-1-(3-phenylprop-2-ynyl)piperidine hydrochloride; 2-propyl-1-(3-phenylprop-2-ynyl)piperidine hydrochloride; 3-ethyl-1-(3-phenylprop-2-ynyl)piperidine hydrochloride; 3-methyl-1-(5-phenylpent-2-ynyl)piperidine hydrochloride; 3-methyl-1-[3-(2-naphthyl)prop-2-ynyl]piperidine hydrochloride; 3-methyl-1-[3-(3-thienyl)-prop-2-ynyl]piperidine hydrochloride; 4-[3-(3-methylpiperidin-1-yl)prop-1-ynyl]benzenesulfonamide hydrochloride; diverse derivatives of 3-phenylprop-2-ynylamines, of piperidine and of quinolineare investigated for their inhibitory potency, IC50 values, structure-activity relationship studies, the most effective inhibitor is 1-[3-(3,5-dichlorophenyl)-prop-2-ynyl]-3-methylpiperidine hydrochloride, IC50 values, overview; N1,N1,2-trimethyl-N2-(3-phenylprop-2-ynyl)propane-1,2-diamine
Source tissue: liver
pH optimum: 7.4 (assay at)
Temperature optimum: 37 °C (assay at)
Purification: partially, preparation of the postmitochondrial supernatant fraction
Names used: squalene epoxidase